Biotransformation rule bt0374: polynuclear Aromatic system -> 1,2-dioxygenation and cleavage at connecting atom (EAWAG-BBD)

Aerobic Likelihood: Neutral
EAWAG-BBD Reaction(s):
- Carbazole (c1ccc2c(c1)[nH]c1ccccc21) + NADH + O2 + H+ => 2'-Aminobiphenyl-2,3-diol (Nc1ccccc1-c1cccc(O)c1O) + NAD+; catalysed by carbazole 1,9a-dioxygenase (EC 1.14.12.22); reference: Sato SI, Ouchiyama N, Kimura T, Nojiri H, Yamane H, Omori T. J Bacteriol (1997) 179(15): 4841-9.
- Dibenzo-p-dioxin (O1c2ccccc2Oc2ccccc12) + O2 + NADH + H+ => 2,2',3-Trihydroxydiphenylether (Oc1cccc(Oc2ccccc2O)c1O) + NAD+; catalysed by dibenzofuran 4,4a-dioxygenase (EC 1.14.12.-); via [4,4a-dihydroxy-dihydro-dibenzo-p-dioxin]; reference: Wittich RM, Wilkes H, Sinnwell V, Francke W, Fortnagel P. Appl Environ Microbiol (1992) 58(3): 1005-10.
- Dibenzofuran + NADH + O2 + H+ => 2,2',3-Trihydroxybiphenyl (Oc1cccc(c1O)-c1ccccc1O) + NAD+; catalysed by dibenzofuran 4,4a-dioxygenase (EC 1.14.12.-); reference: Bunz PV, Cook AM. J Bacteriol (1993) 175(20): 6467-75.
- Diphenyl ether (O(c1ccccc1)c1ccccc1) + NADH + O2 + H+ => Phenol (Oc1ccccc1) + Catechol (Oc1ccccc1O) + NAD+; catalysed by diphenyl ether 1,2-dioxygenase (EC 1.14.12.-); via [cis-1,2-dihydrodihydroxydiphenyl ether]; reference: Schmidt S, Wittich RM, Erdmann D, Wilkes H, Francke W, Fortnagel P. Appl Environ Microbiol (1992) 58(9): 2744-50.
- N-acetylaminonitrofen (CC(=O)Nc1ccc(Oc2ccc(Cl)cc2Cl)cc1) + NADH + O2 + H+ => p-Acetamidophenol (CC(=O)Nc1ccc(O)cc1) + 2,4-Dichlorophenol (Oc1ccc(Cl)cc1Cl) + NAD+; catalysed by N-acetylaminonitrofen 1,2-dioxygenase (EC 1.14.12.-); reference: Keum YS, Lee YJ, Kim JH. J Agric Food Chem (2008) 56(19): 9146-51.
- Nitrofen ([O-][N+](=O)c1ccc(Oc2ccc(Cl)cc2Cl)cc1) + NADH + O2 + H+ => p-Nitrophenol (Oc1ccc(cc1)[N+]([O-])=O) + 2,4-Dichlorophenol (Oc1ccc(Cl)cc1Cl) + NAD+; catalysed by nitrofen 1,2-dioxygenase (EC 1.14.12.-); reference: Hiratsuka N, Wariishi H, Tanaka H. Appl Microbiol Biotechnol (2001) 57(4): 563-71.
- 3-Phenoxybenzoate ([O-]C(=O)c1cccc(Oc2ccccc2)c1) + NADH + H+ + O2 => Phenol (Oc1ccccc1) + 3,4-Dihydroxybenzoate (Oc1ccc(cc1O)C([O-])=O) + NAD+; catalysed by phenoxybenzoate 1,2-dioxygenase (EC 1.14.12.-); via [2,3-Dihydrodiol-3-Phenoxybenzoate]; reference: Wittich R-M, Schmidt S, Fortnagel P. FEMS Microbiology Letters, (1990) 67:157-160.
Comments:
This rule handles the polynuclear aromatic system pathway and includes angular 1,2-dioxygenation of aromatic rings connected by an ether (Schmidt et al., 1992), amine or carbonyl, with an unsubstituted or halogenated ring carbon adjacent to the connecting atom to form a hemiacetal-like polynuclear aromatic system, and its cleavage. Hemiacetal-like connections formed from an ether or amine are spontaneously cleaved. If a carbonyl formed the original connection, the cleavage is an enzymatic reaction (Nojiri et al., 2001). The rule does not handle intermediate metabolites in the polynuclear aromatic system pathway.
Similarities:
bt0005: vic-unsubstituted Aromatic --> vic-Dihydroxyaromatic
bt0065: 1-Amino-2-unsubstituted aromatic --> vic-Dihydroxyaromatic + Amine
Enzymes whose known reactions match this rule in silico (enviLink):  (EC 1.14.12.-); carbazole 1,9a-dioxygenase (EC 1.14.12.22).